Reaction: H2O + Succinyl-TYIKASEPPVRR-NH2 <-> SEPPVRR-NH2 + Succinyl-TYIKA (SABIO-RK)

Human herpesvirus 6: Serine endopeptidases (EC 3.4.21). Source: Autoprocessing and peptide substrates for human herpesvirus 6 proteinase (PMID 9756878).
  H2O + Succinyl-TYIKASEPPVRR-NH2 => Succinyl-TYIKA + SEPPVRR-NH2; recombinant; pH 8.5, 21 °C; kcat/Km(Succinyl-TYIKASEPPVRR-NH2) 450 M^-1 s^-1, Km(Succinyl-TYIKASEPPVRR-NH2) 0.0026 M, kcat 1.15 s^-1